LEE1 (SGD:S000005975)
Organism: Saccharomyces cerevisiae S288C
Type: Gene Ontology causal activity model

Annotated activities:
- LEE1 has no recorded biological process [no data found: GO_REF:0000015]
- LEE1 has zinc ion binding [automatically integrated combinatorial: PMID 30358795]
Other statements:
- LEE1 has no recorded location [no data found: GO_REF:0000015]